A compound

Properties
  Formula: C28H40O9
  Exact mass: 520.2672
  Mol weight: 520.61

Reactions
  Taxusin + [Reduced NADPH---hemoprotein reductase] + Oxygen <=> this compound + [Oxidized NADPH---hemoprotein reductase] + H2O (R09868, EC 1.14.14.182, 1.14.13.147)
  this compound + [Reduced NADPH---hemoprotein reductase] + Oxygen <=> 2alpha,7beta-Dihydroxytaxusin + [Oxidized NADPH---hemoprotein reductase] + H2O (R13020, EC 1.14.14.183)

This compound is 7beta-Hydroxytaxusin.
KEGG compound C20153

Cross-references
  PubChem: 135626613
